Pathway figure: Upstream regulator analysis of membrane protein changes in differently regulated proteins involved in cell-to-cell signaling and interaction
Paper: SILAC labeling coupled to shotgun proteomics analysis of membrane proteins of liver stem/hepatocyte allows to candidate the inhibition of TGF-beta pathway as causal to differentiation. Claudia Montaldo, et al. Proteome Sci. 2014;12:15-15. PMC4007997, Figure 5
Candidate Homo sapiens genes, from OCR of the figure and alias matching: JUP, VIM, ACAA2, ITGB4, ACTN1, ITGA3, CORO1C, CDH1, SNAI2, TPM4, H6PD, PTGS1, HNRNPC, PDHB, LGALS3, MAOA

Caption: Upstream regulator analysis of membrane protein changes in differently regulated proteins involved in cell-to-cell signaling and interaction. Transforming growth factor beta 1 and the transcriptional factor Slug were identified with significant predicted activation score respectively of −2,20 and −2,22. Symbols are indicated in the predicted legend.
